Ortholog: dynamin-like GTPase MGM1, mitochondrial
KEGG ortholog K22140
Symbol: MGM1

Functional classification
  KEGG Orthology (KO) > Brite Hierarchies > Protein families: genetic information processing > Mitochondrial biogenesis
  Mitochondrial biogenesis > Mitochondrial quality control factors > Mitochondrial dynamics > Fission and Fusion factors

Genes in model organisms
  Saccharomyces cerevisiae (budding yeast): MGM1
  Schizosaccharomyces pombe (fission yeast): msp1

Cross-references
  COG: COG0699
  TC: 1.N.6.1.1

References
  Jones BA and Fangman WL. Mitochondrial DNA maintenance in yeast requires a protein containing a region related to the GTP-binding domain of dynamin. Genes Dev 6:380-9 (1992) PMID:1532158
